Interaction of VHL protein with HIF and other proteins including elongin B, elongin C and CUL2
Pathological and Clinical Features and Management of Central Nervous System Hemangioblastomas in von Hippel-Lindau Disease. Hiroshi Kanno, et al. J Kidney Cancer VHL. 2014;1(4):46-55. PMC5345529, Figure 1

The interaction of VHL protein with HIF and other proteins including elongin B, elongin C and CUL2. A mutated VHL stabilizes HIF and leads to the up-regulation of many pro-angiogenic factors including GLUT-I, VEGF, PDGF-β, erythropoietin and TGF-α. A wild type VHL degrades HIF through ubiquitin-mediated pathway.

Text mining of the figure suggests these Homo sapiens genes: CUL2, VHL, PDGFB, TGFA
